MNXR169767: 2-(glutathione-S-yl)-hydroquinone:glutathione oxidoreductase

Reaction: glutathione disulfide + hydroquinone = 2-(glutathione-S-yl)-hydroquinone + glutathione
Mass and charge balanced.
Compounds:
- glutathione disulfide (MNXM1371191; chebi:58297), C20H30N6O12S2, charge -2, SMILES [NH3+][C@@H](CCC(=O)N[C@@H](CSSC[C@H](NC(=O)CC[C@H]([NH3+])C(=O)[O-])C(=O)NCC(=O)[O-])C(=O)NCC(=O)[O-])C(=O)[O-]
- hydroquinone (MNXM376; chebi:17594), C6H6O2, charge 0, SMILES OC1=CC=C(O)C=C1
- 2-(glutathione-S-yl)-hydroquinone (MNXM474081; chebi:134616), C16H20N3O8S, charge -1, SMILES [NH3+][C@@H](CCC(=O)N[C@@H](CSC1=CC(O)=CC=C1O)C(=O)NCC(=O)[O-])C(=O)[O-]
- glutathione (MNXM490899; chebi:57925), C10H16N3O6S, charge -1, SMILES [NH3+][C@@H](CCC(=O)N[C@@H](CS)C(=O)NCC(=O)[O-])C(=O)[O-]
EC numbers: 1.8.5.7 (glutathionyl-hydroquinone reductase)

The same reaction in each source database:
- KEGG R11659 (2-(glutathione-S-yl)-hydroquinone:glutathione oxidoreductase): 2-(Glutathione-S-yl)-hydroquinone + Glutathione <=> Glutathione disulfide + Hydroquinone
- MetaCyc RXN-18402: 2-(glutathion-S-yl)-hydroquinone + glutathione => hydroquinone + glutathione disulfide
- Rhea 51936: 2-(glutathione-S-yl)-hydroquinone + glutathione = hydroquinone + glutathione disulfide
